methysticin
Mus musculus, Comparative Toxicogenomics Database, MeSH C076881

Methysticin results in increased expression of mRNA:
- Gclc, Hmox1 (PMID 28448946)
- Cyp1a1 (PMID 21908763)

Methysticin affects the localization of protein:
- Nfe2l2 (PMID 28448946)

Interactions in context:
- AHR protein affects the susceptibility to [methysticin results in increased activity of CYP1A1 protein] (PMID 21908763)
- AHR protein affects the susceptibility to [methysticin results in increased expression of CYP1A1 mRNA] (PMID 21908763)
- [methysticin results in increased activity of AHR protein] which results in increased expression of CYP1A1 mRNA (PMID 21908763)
- methysticin inhibits the reaction [[PSEN1 protein co-treated with APP protein] results in increased secretion of IL17A protein] (PMID 28448946)
- methysticin inhibits the reaction [[PSEN1 protein co-treated with APP protein] results in increased secretion of TNF protein] (PMID 28448946)
- 3',4'-dimethoxyflavone inhibits the reaction [methysticin results in increased activity of CYP1A1 protein] (PMID 21908763)
- 3',4'-dimethoxyflavone inhibits the reaction [methysticin results in increased expression of CYP1A1 mRNA] (PMID 21908763)
- methysticin results in increased expression of and results in increased activity of CYP1A1 protein (PMID 21908763)

Effects on cell and tissue processes:
- methysticin inhibits the reaction [[PSEN1 protein co-treated with APP protein] results in increased cell population proliferation], in Hippocampus, Microglia (PMID 28448946)
- methysticin inhibits the reaction [[PSEN1 protein co-treated with APP protein] results in increased cell population proliferation], in Hippocampus, Astrocytes (PMID 28448946)
- methysticin inhibits the reaction [[PSEN1 protein co-treated with APP protein] results in decreased long-term memory] (PMID 28448946)
- methysticin inhibits the reaction [[PSEN1 protein co-treated with APP protein] results in increased protein oxidation], in Hippocampus (PMID 28448946)
